Dync1h1: innate immunity interactions
Curated in InnateDB. Organism: Mus musculus.

Complex of 12 interactors (physical association). pull down, B cell, B-lymphoma cell line, PMID 21186367
Eed interacts with Dync1h1 (physical association). coimmunoprecipitation, stem cell, embryo, PMID 24457600; affinity chromatography technology, PMID 24457600